# potassium channel subfamily K member 13
KEGG ortholog K04922
Symbol: KCNK13, K2P13.1

## Genes in model organisms
  Homo sapiens (human): KCNK13
  Caenorhabditis elegans (nematode): twk-14
